A compound

[Properties]
Formula: C34H55N7O24P2
Exact mass: 1007.2774
Mol weight: 1007.78

The compound described above: UDP-N-acetylmuramoyl-L-alanyl-alpha-D-glutamyl-L-lysine
KEGG compound C04700

[Cross-references]
PubChem: 7276
ChEBI: 28289 9837
NIKKAJI: J2.753.047H
